Compound: Kylinone
KEGG compound C17181

## Properties
  Formula: C15H21Br2ClO
  Exact mass: 409.9648
  Mol weight: 412.59

## Cross-references
  CAS: 72036-07-8
  PubChem: 135626094
  KNApSAcK: C00021653
